Text mining of the figure suggests these Homo sapiens genes: IGF1, BDNF, FCGR1A, FCGR1BP, FCGR1CP, MAPK1, MAPK3, MAPK11, MAPK12, MAPK13, MAPK14, MAPK8, MAPK9, MAPK10, PIK3CA, PIK3CB, PIK3CD, PIK3CG, PIK3R3, PIK3R4, PIK3R5, PIK3R6, PIK3R1, PIK3R2, PLCG1, PLCG2, NTRK2

Caption: Brain‐derived neurotrophic factor (BDNF)‐TrkB signaling pathway and its role in neurogenesis. BDNF binds to TrkB, inducing receptor dimerization and autophosphorylation, which activates key intracellular pathways: RAS‐mitogen activated protein kinase (MAPK) (regulating transcription via cyclic AMP response element‐binding protein [CREB]), phosphatidylinositol 3‐kinase (PI3K)/protein kinase B (PKB/AKT) (promoting survival and differentiation), and phospholipase‐C‐gamma (PLCγ) (enhancing calcium signaling and transcription). The BDNF‐TrkB complex undergoes endosomal internalization for sustained signaling, influencing synaptic transmission, receptor responsiveness, and synapse formation. TrkB activation also modulates ion channels, affecting neuronal excitability. Additionally, TrkB can be activated in the absence of BDNF via G protein‐coupled receptors (GPCRs)‐mediated trans‐activation, while BDNF signaling through p75 receptors may have neuroprotective or apoptotic effects.180, 181, 182, 183 IGF‐1 activates the same signaling pathways as BDNF, specifically the MAPK and PI3K‐AKT1 pathways. In particular, the PI3K/AKT pathway, stimulated by insulin‐like growth factor 1 (IGF‐1), plays a crucial role in the survival of hippocampal neurons.184, 185
Paper: A comprehensive review on adaptive plasticity and recovery mechanisms post‐acquired brain injury. Ravi Kumar Rajan, et al. Neuroprotection. 2025 Sep;3(3). PMC12699554, F3
Pathway figure: Brain‐derived neurotrophic factor (BDNF)‐TrkB signaling pathway and its role in neurogenesis
